PIGP, phosphatidylinositol glycan anchor biosynthesis, class P (Homo sapiens)

Lipid-related gene in the LIPID MAPS Proteome Database (LMP000186). Gene ID 51227. UniProt P57054.

Synonyms: DCRC; DCRC-S; DSCR5; DSRC
Map Location: 21q22.2
EC Number: 2.4.1.198
Summary: This gene encodes an enzyme involved in the first step of glycosylphosphatidylinositol (GPI)-anchor biosynthesis. The GPI-anchor is a glycolipid found on many blood cells that serves to anchor proteins to the cell surface. The encoded protein is a component of the GPI-N-acetylglucosaminyltransferase complex that catalyzes the transfer of N-acetylglucosamine (GlcNAc) from UDP-GlcNAc to phosphatidylinositol (PI). This gene is located in the Down Syndrome critical region on chromosome 21 and is a candidate for the pathogenesis of Down syndrome. Alternatively spliced transcript variants encoding different isoforms have been described. [provided by RefSeq, Jul 2008]
Catalytic Activity: UDP-N-acetyl-D-glucosamine + 1-phosphatidyl- 1D-myo-inositol = UDP + 6-(N-acetyl-alpha-D-glucosaminyl)-1- phosphatidyl-1D-myo-inositol.
Function: Part of the complex catalyzing the transfer of N- acetylglucosamine from UDP-N-acetylglucosamine to phosphatidylinositol, the first step of GPI biosynthesis.
Pathway: Glycolipid biosynthesis; glycosylphosphatidylinositol- anchor biosynthesis.
Similarity: Belongs to the PIGP family.
Subcellular Location: Membrane ; Multi-pass membrane protein .
Subunit: Associates with PIGA, PIGC, PIGH, PIGQ and DPM2. The latter is not essential for activity.
Tissue Specificity: Ubiquitous.
KEGG pathways: Glycosylphosphatidylinositol(GPI)-anchor biosynthesis; Metabolic pathways
Reactome pathways: Synthesis of glycosylphosphatidylinositol (GPI)
GO function: phosphatidylinositol N-acetylglucosaminyltransferase activity (IEA)
GO process: cellular protein metabolic process (TAS); C-terminal protein lipidation (TAS); post-translational protein modification (TAS); preassembly of GPI anchor in ER membrane (TAS)
GO component: endoplasmic reticulum membrane (TAS); glycosylphosphatidylinositol-N-acetylglucosaminyltransferase (GPI-GnT) complex (IDA); integral component of membrane (IEA)
Domains: PIG-P; Phosphatidylinositol N-acetylglucosaminyltransferase, GPI19/PIG-P subunit